CISD1 (CDGSH iron sulfur domain 1)
Signalling relations curated in SPIKE. Organism: Homo sapiens.

- Interacts with: PRKAB1 (Y2H) [PMID 17145710, 17353931]